Target: hsa-miR-211
Organism: Homo sapiens
Identifier: MIMAT0000268

Regulation collected from pathway and interaction resources:
MITF (Microphthalmia-associated transcription factor) regulates transcription of hsa-miR-211 [TransmiR; PMID 21072171]
MMP9 (Matrix metalloproteinase-9) regulates transcription of hsa-miR-211 [TransmiR; PMID 23183822]